Compound: 12-epi-Fischerindole G
KEGG compound C21975
Also called: (6aR,8R,9S,10R,10aS)-8-Chloro-9-ethenyl-10-isocyano-6,6,9-trimethyl-5,6,6a,7,8,9,10,10a-octahydroindeno[2,1-b]indole

Properties:
* Formula: C21H23ClN2
* Exact mass: 338.1550
* Mol weight: 338.87

Reactions:
* 12-epi-Fischerindole U + 2-Oxoglutarate + Oxygen + Cl- <=> 12-epi-Fischerindole G + Succinate + CO2 + H2O (R12166, EC 1.14.20.14)

Cross-references:
* PubChem: 376219008
